Pathway figure: Pre-Osteoblasts Stimulate Migration of Breast Cancer Cells via the HGF/MET Pathway
Paper: Pre-Osteoblasts Stimulate Migration of Breast Cancer Cells via the HGF/MET Pathway. Sonia Vallet, et al. PLoS One. 2016;11(3):e0150507. PMC4774929, F6
Automatic matches of the figure's words to Homo sapiens gene names (unchecked): LEP, HGF, MET

Caption: Pre-OBs enhance migration of breast cancer (BC) cells via activation of the HGF/MET pathway. In addition, metastatic BC cells preferentially adhere to pre-OBs.
